triflumuron
Plutella xylostella, Comparative Toxicogenomics Database, MeSH C023957

Interactions in context:
- CHS1 protein affects the susceptibility to triflumuron (PMID 27930336)
